Type: protein
Organism: Homo sapiens

Targets:
- [this protein] up-regulates the quantity of CACNA1A by binding. PMID 24394417
- [this protein] up-regulates the quantity of CACNA1B by binding. PMID 24394417
- [this protein] up-regulates the quantity of DCTN4 by relocalization. PMID 19109891
- [this protein] up-regulates the quantity of DMD by relocalization. PMID 19109891
- [this protein] up-regulates the quantity of PPP2R5A by relocalization. PMID 19840192

Regulator: ANK2
Identifier: Q01484
Protein name: Ankyrin-2